Lysine degradation in Mus musculus (Mouse)

Class: Amino-acid metabolism

Member: Glutaryl-CoA dehydrogenase, mitochondrial, gene Gcdh, UniProt Q60759, EC 1.3.8.6
  glutaryl-CoA + oxidized [electron-transfer flavoprotein] + 2 H(+) = (2E)-butenoyl-CoA + reduced [electron-transfer flavoprotein] + CO2 [RHEA:13389]
  Cofactors: FAD
  Location: Mitochondrion matrix
